Organism: Komagataella phaffii (strain ATCC 76273 / CBS 7435 / CECT 11047 / NRRL Y-11430 / Wegner 21-1) (Yeast) (Pichia pastoris)

Member: Alcohol oxidase 1, gene AOX1 (PP7435_Chr4-0130), UniProt F2QY27, EC 1.1.3.13
  a primary alcohol + O2 = an aldehyde + H2O2 [RHEA:19829]
  Cofactors: FAD
  Location: Peroxisome matrix
  Function: Major isoform of alcohol oxidase, which catalyzes the oxidation of methanol to formaldehyde and hydrogen peroxide, the first step in the methanol utilization pathway of methylotrophic yeasts.
Member: Alcohol oxidase 2, gene AOX2 (PP7435_Chr4-0863), UniProt F2R038, EC 1.1.3.13
  a primary alcohol + O2 = an aldehyde + H2O2 [RHEA:19829]
  Cofactors: FAD
  Location: Peroxisome matrix

Pathway: methane degradation (energy metabolism) in Komagataella phaffii (strain ATCC 76273 / CBS 7435 / CECT 11047 / NRRL Y-11430 / Wegner 21-1) (Yeast) (Pichia pastoris).
